MNXR170140: reaction in the MetaNetX namespace

Reaction: deoxycholoyl-CoA + ursodeoxycholate = ursodeoxycholoyl-CoA + deoxycholate
Mass and charge balanced.
Compounds:
- deoxycholoyl-CoA (MNXM1104465; chebi:58810), C45H70N7O19P3S, charge -4, SMILES C[C@H](CCC(=O)SCCNC(=O)CCNC(=O)[C@H](O)C(C)(C)COP(=O)([O-])OP(=O)([O-])OC[C@H]1O[C@@H](N2C=NC3=C2N=CN=C3N)[C@H](O)[C@@H]1OP(=O)([O-])[O-])[C@H]1CC[C@H]2[C@@H]3CC[C@@H]4C[C@H](O)CC[C@]4(C)[C@H]3C[C@H](O)[C@]12C
- ursodeoxycholate (MNXM728837; chebi:78604), C24H39O4, charge -1, SMILES C[C@H](CCC(=O)[O-])[C@H]1CC[C@H]2[C@@H]3[C@@H](O)C[C@@H]4C[C@H](O)CC[C@]4(C)[C@H]3CC[C@]12C
- ursodeoxycholoyl-CoA (MNXM722419; chebi:137679), C45H70N7O19P3S, charge -4, SMILES C[C@H](CCC(=O)SCCNC(=O)CCNC(=O)[C@H](O)C(C)(C)COP(=O)([O-])OP(=O)([O-])OC[C@H]1O[C@@H](N2C=NC3=C2N=CN=C3N)[C@H](O)[C@@H]1OP(=O)([O-])[O-])[C@H]1CC[C@H]2[C@@H]3[C@@H](O)C[C@@H]4C[C@H](O)CC[C@]4(C)[C@H]3CC[C@]12C
- deoxycholate (MNXM738432; chebi:23614), C24H39O4, charge -1, SMILES C[C@H](CCC(=O)[O-])[C@H]1CC[C@H]2[C@@H]3CC[C@@H]4C[C@H](O)CC[C@]4(C)[C@H]3C[C@H](O)[C@]12C

The same reaction in each source database:
- Rhea 53796: deoxycholoyl-CoA + ursodeoxycholate = ursodeoxycholoyl-CoA + deoxycholate
